Sema6d (MGI:MGI:2387661)
Organism: Mus musculus
Type: Gene Ontology causal activity model

Annotated activities:
- Sema6d acts causally upstream of or within negative regulation of smooth muscle cell migration [PMID 14977921]
- Sema6d acts causally upstream of or within positive regulation of smooth muscle cell migration [PMID 14977921]
- Sema6d acts causally upstream of or within ventricular system development [PMID 14977921]
- Sema6d has protein binding; input Plxna1 [PMID 14977921]
- Sema6d has semaphorin receptor binding; input Plxna1 [PMID 17145500]